Organism: Escherichia coli K-12 MG1655
EC: 1.3.1.-, 1.3.1.91
General function: tRNA dihydrouridine synthesis
Specific function: Catalyzes the synthesis of dihydrouridine, a modified base found in the D-loop of most tRNAs.

Gene Ontology:
Function: flavin adenine dinucleotide binding; tRNA dihydrouridine synthase activity; tRNA dihydrouridine synthesis

Protein: tRNA-dihydrouridine synthase A (dusA, b4049, UniProt P32695)